Complex: RAG guanosine triphosphatase complex
Organism: Schizosaccharomyces pombe 972h-
Complex Portal accession: CPX-26516
Also called: Rag A/D complex
Assembly: Heterodimer

GTPase which is tethered to vacuole membranes through its association with the Lam/Ragulator complex (CPX-26512). Plays a role in TORC1 signalling, modulating cellular response to nutrients.

Properties: RAG heterodimers are only active for mTORC1 binding when RRAGA or RRAGB is GTP-bound and RRAGC or RRAGD is GDP-bound GTP binding to one RRAG protein locks the heterodimer to prevent GTP binding and induces GTP hydrolysis by the other subunit.

Gene Ontology: Gtr1-Gtr2 GTPase complex (GO:1990131); positive regulation of TORC1 signaling (GO:1904263); GTPase activity (GO:0003924)

Components:
1. GTP(4-) (CHEBI:37565), 1 copy
2. gtr2 (GTP-binding protein gtr2, UniProt O74544), 1 copy
3. gtr1 (GTP-binding protein gtr1, UniProt O74824), 1 copy

Rhea reactions: RHEA:19669
Evidence: biological system reconstruction evidence based on inference from background scientific knowledge used in manual assertion (ECO:0005547)
References: PMID 29199950